Reaction: ACYL-COA (MNXM491059) + a 1,2-diacyl-sn-glycero-3-phospho-[alpha-D-mannopyranosyl-(1<->6)-D-myo-inositol] (MNXM728277) = a 1,2-diacyl-sn-glycero-3-phospho-[alpha-D-6-acyl-mannopyranosyl-(1<->6)-D-myo-inositol] (MNXM7024) + CoA (MNXM727276)
Not balanced or not checked.
Compounds:
- ACYL-COA (MNXM491059; seedM:cpd22234), C22H31N7O17P3S*, charge -4, SMILES [*]C(=O)SCCNC(=O)CCNC(=O)[C@H](O)C(C)(C)COP(=O)([O-])OP(=O)([O-])OC[C@H]1O[C@@H](N2C=NC3=C(N)N=CN=C32)[C@H](O)[C@@H]1OP(=O)([O-])[O-]
- a 1,2-diacyl-sn-glycero-3-phospho-[alpha-D-mannopyranosyl-(1<->6)-D-myo-inositol] (MNXM728277; chebi:87673), C17H26O18P*2, charge -1, SMILES [*]C(=O)OC[C@H](COP(=O)([O-])O[C@H]1[C@H](O)[C@@H](O)[C@H](O)[C@@H](O)[C@H]1O[C@H]1O[C@H](CO)[C@@H](O)[C@H](O)[C@@H]1O)OC([*])=O
- a 1,2-diacyl-sn-glycero-3-phospho-[alpha-D-6-acyl-mannopyranosyl-(1<->6)-D-myo-inositol] (MNXM7024; chebi:88053), C18H25O19P*3, charge -1, SMILES [*]C(=O)OC[C@H](COP(=O)([O-])O[C@H]1[C@H](O)[C@@H](O)[C@H](O)[C@@H](O)[C@H]1O[C@H]1O[C@H](COC([*])=O)[C@@H](O)[C@H](O)[C@@H]1O)OC([*])=O
- CoA (MNXM727276; chebi:57287), C21H32N7O16P3S, charge -4, SMILES CC(C)(COP(=O)([O-])OP(=O)([O-])OC[C@H]1O[C@@H](N2C=NC3=C2N=CN=C3N)[C@H](O)[C@@H]1OP(=O)([O-])[O-])[C@@H](O)C(=O)NCCC(=O)NCCS

The same reaction in each source database:
- ModelSEED: 1-phosphatidyl-myo-inositol 2-mannose + ACYL-COA = CoA + Phosphatidyl-myo-inositol-6-acyl-mannose

Names: phosphatidylinositol dimannoside acyltransferase
EC numbers: 2.3.1.265 (phosphatidylinositol dimannoside acyltransferase)
Source identifiers: ModelSEED rxn45478
MetaNetX MNXR186326
